Pathway figure: Schematic diagram of the involvement of 3′-end processing in the mRNA surveillance pathway of genes involved in DNA damage response (DDR)
Paper: Connections between 3′-end processing and DNA damage response. Murat A. Cevher, et al. Wiley Interdiscip Rev RNA. ;1(1):193-199. PMC3229193, F3

Caption: Schematic diagram of the involvement of 3′-end processing in the mRNA surveillance pathway of genes involved in DNA damage response (DDR). (A) AU-rich elements (ARE)-mediated destabilization prior to DNA damage. Genes involved in the early DDR are rapidly degraded in non-treated cells. The ARE-binding proteins (ARE-BP) AUF1 compete with poly(A) binding protein (PABP) for binding to the poly(A) tail, destabilizing and, possibly, exposing it to deadenylases, such as poly(A)-specific ribonuclease (PARN). Alternatively, other ARE-BP, such as tristetraprolin (TTP) and KH-type splicing regulatory protein (KSRP), recruit the deadenylases Ccr4 and PARN to ARE-mRNAs and initiate deadenylation-dependent degradation of those transcripts via the exosome. (B) ARE-mediated stabilization during the DDR. Following DNA damage, genes involved in DDR are up-regulated. In that scenario, the cellular levels of the ARE-BP HuR are up-regulated and HuR competes with AUF1 for binding to the same ARE region. This competition stabilizes the association of the PABP to the poly(A) tail. Moreover, HuR also competes with the other ARE-BP, such as TTP and KRSP, preventing the recruitment of deadenylases to the ARE-mRNA and the exosomal degradation.
